Reaction: CDP + 1,2-diacyl-sn-glycerol 3-phosphate + H(+) = CTP + 1,2-Diacyl-sn-glycerol
Mass and charge balanced.
Compounds:
- CDP (MNXM1102191; chebi:58069), C9H12N3O11P2, charge -3, SMILES NC1=NC(=O)N([C@@H]2O[C@H](COP(=O)([O-])OP(=O)([O-])[O-])[C@@H](O)[C@H]2O)C=C1
- 1,2-diacyl-sn-glycerol 3-phosphate (MNXM1107828; seedM:cpd11422), C5H5O8P*2, charge -2, SMILES [*]C(=O)OCC(COP(=O)([O-])[O-])OC([*])=O
- H(+) (MNXM1; mnx:PROTON), H, charge 1, SMILES [H+]
- CTP (MNXM1103718; chebi:37563), C9H12N3O14P3, charge -4, SMILES NC1=NC(=O)N([C@@H]2O[C@H](COP(=O)([O-])OP(=O)([O-])OP(=O)([O-])[O-])[C@@H](O)[C@H]2O)C=C1
- 1,2-Diacyl-sn-glycerol (MNXM738572; seedM:cpd19004), C5H6O5*2, charge 0, SMILES [*]C(=O)OCC(CO)OC([*])=O

The same reaction in each source database:
- ModelSEED: CTP + 1,2-Diacyl-sn-glycerol = H+ + CDP + 1,2-diacyl-sn-glycerol 3-phosphate

Names: CTP:1,2-diacyl-sn-glycerol 3-phosphotransferase; R09944; diacylglycerol kinase (CTP)
EC numbers: 2.7.1.174 (diacylglycerol kinase (CTP))
Source identifiers: ModelSEED rxn16789
MetaNetX MNXR173884
